Pathway: tetrahydrofolate biosynthesis
Organism: Plasmodium vivax

Class: Cofactor biosynthesis

Sub-pathway: 5,6,7,8-tetrahydrofolate from 7,8-dihydrofolate
Step 1 of 1: Bifunctional dihydrofolate reductase-thymidylate synthase, UniProt O02604, EC 1.5.1.3, 2.1.1.45
  (6S)-5,6,7,8-tetrahydrofolate + NADP(+) = 7,8-dihydrofolate + NADPH + H(+) [RHEA:15009] PMID:16135570
  dUMP + (6R)-5,10-methylene-5,6,7,8-tetrahydrofolate = 7,8-dihydrofolate + dTMP [RHEA:12104] PMID:16135570
